Organism: Caenorhabditis elegans

Receptors in cell-cell communication lists:
- ptc-3 (Protein patched homolog 3): listed by Armingol 2022; Hedgehog signaling; secreted; DHH to PTCH2; literature supported

Ligand: wrt-2